Lipopolysaccharide biosynthesis in Brucella abortus biovar 1 (strain 9-941)

Class: Bacterial outer membrane biogenesis

Member: 2-dehydro-3-deoxyphosphooctonate aldolase, gene kdsA (BruAb1_1139), UniProt Q57D06, EC 2.5.1.55
  D-arabinose 5-phosphate + phosphoenolpyruvate + H2O = 3-deoxy-alpha-D-manno-2-octulosonate-8-phosphate + phosphate [RHEA:14053]
  Location: Cytoplasm
  Evidence for the pathway: by sequence model
Member: 3-deoxy-manno-octulosonate cytidylyltransferase, gene kdsB (BruAb1_0038), UniProt Q57FX6, EC 2.7.7.38
  3-deoxy-alpha-D-manno-oct-2-ulosonate + CTP = CMP-3-deoxy-beta-D-manno-octulosonate + diphosphate [RHEA:23448]
  Location: Cytoplasm
  Evidence for the pathway: by sequence model
